MNXR181651: aldehyde dehydrogenase [NAD(P)+]

Reaction: NADH (MNXM10) + pentadecanoate (MNXM12597) = (2E,6E)-farnesal (MNXM1368735) + NAD(+) (MNXM8) + H2O (WATER)
Not balanced or not checked.
EC numbers: 1.2.1.5 (aldehyde dehydrogenase [NAD(P)(+)])

The same reaction in each source database:
- ModelSEED rxn36332 (aldehyde dehydrogenase [NAD(P)+]; ALDEHYDE-DEHYDROGENASE-NADORNOP+-RXN.c.metaexp.2-TRANS6-TRANS-FARNESAL_CPD-8462_NAD_NADH; ALDH; aldehyde:NAD(P)+ oxidoreductase): H2O + NAD + 4 H+ + 2-trans,6-trans-Farnesal = NADH + Pentadecylic acid
